The Plant Auxin Binding Protein Receptor (P-ABP-R) Family (TC 9.B.443)
============================================================

Transporter Classification Database family. Class 9: Incompletely Characterized Transport Systems; subclass 9.B: Putative transport proteins.

The Plant Auxin Binding Protein Receptor (P-ABP-R) Family ABP1-TMK auxin perception signals are used for global phosphorylation and auxin canalization (Friml et al. 2022). The phytohormone auxin triggers transcriptional reprogramming through a well-characterized perception machinery in the nucleus, but mechanisms that underlie fast effects of auxin, such as the regulation of ion fluxes, rapid phosphorylation of proteins and auxin feedback on its transport, have been studied only more recently (Friml et al. 2022). A fraction of A. thaliana ABP1 is secreted and binds auxin specifically at an acidic pH that is typical of the apoplast. ABP1 and its plasma-membrane-localized partner, transmembrane kinase 1 (TMK1; TC# 1.A.87.2.13), are required for the auxin-induced ultrafast global phospho-response and for downstream processes that include the activation of H+-ATPase and accelerated cytoplasmic streaming. abp1 and tmk mutants cannot establish auxin-transporting channels and show defective auxin-induced vasculature formation and regeneration. An ABP1(M2X) variant that lacks the capacity to bind auxin is unable to complement these defects in abp1 mutants. Thus, ABP1 is the auxin receptor for TMK1-based cell-surface signalling, which mediates the global phospho-response and auxin canalization (Friml et al. 2022). This family and TC family 9.B.75 both include cupin domain-containing proteins and are therefore homologous, comprising a superfamily.